Reaction: NADP+ + Codeine <-> H+ + NADPH + 7,8-Didehydro-4,5-epoxy-3-methoxy-17-methoxy-(5_)-morphinan-6-one (SABIO-RK)

Cavia porcellus: morphine 6-dehydrogenase (EC 1.1.1.218). Source: Purification and characterization of guinea pig liver morphine 6-dehydrogenase (PMID 2580834).
  Codeine + NADP+ => 7,8-Didehydro-4,5-epoxy-3-methoxy-17-methoxy-(5_)-morphinan-6-one + H+ + NADPH; tissue liver; rate law Michaelis-Menten; pH 9.1, 25 °C; Vmax 1.55e-05 katal g^-1, Vmax/Km(Codeine) 0.04767 katal M^-1 g^-1, Km(Codeine) 3.3e-05 M, concentration(NADP+) 0.001 M